Equation: alpha-D-ribose 1-methylphosphonate 5-phosphate + AH2 + S-adenosyl-L-methionine = alpha-D-ribose 1,2-cyclic phosphate 5-phosphate + methane + 5'-deoxyadenosine + L-methionine + A + H(+)
Participants:
- alpha-D-ribose 1-methylphosphonate 5-phosphate [α-D-ribose 1-methylphosphonate 5-phosphate(3−)]: CHEBI:68686; formula C6H11O10P2, charge -3; SMILES CP(=O)([O-])O[C@H]1O[C@H](COP(=O)([O-])[O-])[C@@H](O)[C@H]1O
- AH2 [hydrogen donor]: CHEBI:17499; formula H2R, charge 0; SMILES [H]*[H]
- S-adenosyl-L-methionine [S-adenosyl-L-methionine zwitterion]: CHEBI:59789; formula C15H23N6O5S, charge 1; SMILES C[S+](CC[C@H]([NH3+])C(=O)[O-])C[C@H]1O[C@@H](n2cnc3c(N)ncnc32)[C@H](O)[C@@H]1O
- alpha-D-ribose 1,2-cyclic phosphate 5-phosphate [5-phosphonato-α-D-ribose cyclic-1,2-phosphate(3−)]: CHEBI:68687; formula C5H7O10P2, charge -3; SMILES O=P([O-])([O-])OC[C@H]1O[C@@H]2OP(=O)([O-])O[C@@H]2[C@@H]1O
- methane: CHEBI:16183; formula CH4, charge 0; SMILES C
- 5'-deoxyadenosine: CHEBI:17319; formula C10H13N5O3, charge 0; SMILES C[C@H]1O[C@@H](n2cnc3c(N)ncnc32)[C@H](O)[C@@H]1O
- L-methionine [L-methionine zwitterion]: CHEBI:57844; formula C5H11NO2S, charge 0; SMILES CSCC[C@H]([NH3+])C(=O)[O-]
- A [hydrogen acceptor]: CHEBI:13193; formula R, charge 0; SMILES *
- H(+) [hydron]: CHEBI:15378; formula H, charge 1; SMILES [H+]
Reaction SMILES (left to right): CP(=O)([O-])O[C@H]1O[C@H](COP(=O)([O-])[O-])[C@@H](O)[C@H]1O.[H]*[H].C[S+](CC[C@H]([NH3+])C(=O)[O-])C[C@H]1O[C@@H](N2C=NC3=C2N=CN=C3N)[C@H](O)[C@@H]1O>>O=P([O-])([O-])OC[C@H]1O[C@@H]2OP(=O)([O-])O[C@@H]2[C@@H]1O.[H]C([H])([H])[H].C[C@H]1O[C@@H](N2C=NC3=C(N)N=CN=C32)[C@H](O)[C@@H]1O.CSCC[C@H]([NH3+])C(=O)[O-].*.[H+]
Status: approved, chemically balanced.

Enzymes curated in Swiss-Prot (2 proteins, 2 organisms):
- Escherichia coli (strain K12): phnJ (P16688; experimental; PMID:22089136)
- Rhizobium meliloti (strain 1021) (Ensifer meliloti) (Sinorhizobium meliloti): phnJ (Q52987; by similarity)

Literature: PMID:22334536, PMID:21705661, PMID:22089136

Enzyme classification: EC 4.7.1.1, alpha-D-ribose 1-methylphosphonate 5-phosphate C-P-lyase
Gene Ontology function: GO:0098848 alpha-D-ribose 1-methylphosphonate 5-phosphate C-P-lyase activity
Cross-references: MetaCyc RXN0-6734; KEGG R10204
Rhea entry RHEA:34707.
